OptFlux repository model iCAC490: C5-branched dibasic acid metabolism
Organism: Clostridium acetobutylicum ATCC 824
3 reactions and 1 gene.

- 2 Pyruvate + H+ => CO2 + 2-Acetolactate in the cytoplasm. pyruvate:pyruvate acetaldehydetransferase (decarboxylating) (EC 2.2.1.6), encoded by Unassigned.
- H+ + 2-Acetolactate => CO2 + Acetoin in the cytoplasm. (S)-2-Hydroxy-2-methyl-3-oxobutanoate carboxy-lyase (EC 4.1.1.5), encoded by Unassigned.
- 0.04 H+ + (R)-2-Methylmalate <=> H2O + 2-Methylmaleate in the cytoplasm. (R)-2-Methylmalate hydro-lyase (EC 4.2.1.35), encoded by Unassigned.